L-proline biosynthesis in Thermobifida fusca (strain YX)

Class: Amino-acid biosynthesis

Sub-pathway: L-glutamate 5-semialdehyde from L-glutamate
Step 1 of 2: Glutamate 5-kinase, gene proB (Tfu_2179), UniProt Q47MV7, EC 2.7.2.11
  L-glutamate + ATP = L-glutamyl 5-phosphate + ADP [RHEA:14877]
  Location: Cytoplasm
  Evidence for the pathway: by sequence model
Step 2 of 2: Gamma-glutamyl phosphate reductase, gene proA (Tfu_2175), UniProt Q47MW1, EC 1.2.1.41
  L-glutamate 5-semialdehyde + phosphate + NADP(+) = L-glutamyl 5-phosphate + NADPH + H(+) [RHEA:19541]
  Location: Cytoplasm
  Function: Catalyzes the NADPH-dependent reduction of L-glutamate 5-phosphate into L-glutamate 5-semialdehyde and phosphate. The product spontaneously undergoes cyclization to form 1-pyrroline-5-carboxylate.
  Evidence for the pathway: by sequence model
